TRIBOA-glucoside (cpd18045) in ModelSEED biochemistry

formula C14H17NO10, charge 0; SMILES O=C1C(O[C@@H]2O[C@H](CO)[C@@H](O)[C@H](O)[C@H]2O)Oc2cc(O)ccc2N1O; InChIKey YCPMEKOJGFYFJJ-BJPDSMLBSA-N

Synonyms: 2,4,7-Trihydroxy-1,4-benzoxazin-3-one-glucoside; 2,4,7-Trihydroxy-2H-1,4-benzoxazin-3(4H)-one-glucoside

KEGG C18062

Formed in:
- O2 + 2-Oxoglutarate + DIBOA-glucoside => CO2 + Succinate + TRIBOA-glucoside (rxn14081, EC 1.14.20.2)
Consumed in:
- S-Adenosyl-L-methionine + TRIBOA-glucoside <=> S-Adenosyl-homocysteine + H+ + DIMBOA glucoside (rxn14217, EC 2.1.1.241)
- S-Adenosyl-L-methionine + TRIBOA-glucoside <=> S-Adenosyl-homocysteine + H+ + (2R)-2-beta-D-Glucopyranosyloxy-4-hydroxy-7-methoxy-(2H)-1,4-benzoxazin-3(4H)-one (rxn15883, EC 2.1.1.241)